Caption: Mechanisms through which exercise modulates mitochondria to enhance heart function. Exercise can activate the SIRT1/PGC-1α/PI3K/Akt pathway and the AMPK/complex-I pathway in the body, as well as stimulate mitochondria to enhance the activity of MOTS-c, eNOS, and TERT. Consequently, these actions collectively promote overall mitochondrial function, increase mitochondrial autophagy, alleviate mitochondrial fragmentation and dysfunction, reduce cardiomyocyte apoptosis and ferroptosis, and ultimately improve cardiac function. PI3K: Phosphoinositide 3-kinase; AKT: Protein kinase B; Sirt1: Sirtuin 1; PGC-1α: Peroxisome proliferator-activated receptor gamma coactivator 1-α; Complex I: NADH dehydrogenase; TERT: Telomerase reverse transcriptase; MOTS-c: Mitochondrial-derived peptide; eNOS: Endothelial nitric oxide synthase; NO: Nitric oxide; SS: Subsarcolemmal mitochondrial populations; IMF: Intermyofibrillar mitochondrial populations
Paper: The regulatory role of exercise in heart failure and myocardial energy metabolism: A review. Yuanhao Li, et al. Biomol Biomed. 2025 Aug 5;25(9). PMC12450081, F3
Pathway figure: Mechanisms through which exercise modulates mitochondria to enhance heart function
